Reaction: Trans,Cis-2,8,11-Eicosatrienoyl Coenzyme A (MNXM1092283) + NADPH (MNXM738702) = (8Z,11Z)-eicosadienoyl-CoA (MNXM1371775) + NADP(+) (MNXM5)
Not balanced or not checked.
Compounds:
- Trans,Cis-2,8,11-Eicosatrienoyl Coenzyme A (MNXM1092283; biggM:M03017)
- NADPH (MNXM738702; chebi:57783), C21H26N7O17P3, charge -4, SMILES NC(=O)C1=CN([C@@H]2O[C@H](COP(=O)([O-])OP(=O)([O-])OC[C@H]3O[C@@H](N4C=NC5=C4N=CN=C5N)[C@H](OP(=O)([O-])[O-])[C@@H]3O)[C@@H](O)[C@H]2O)C=CC1
- (8Z,11Z)-eicosadienoyl-CoA (MNXM1371775; chebi:78670), C41H66N7O17P3S, charge -4, SMILES CCCCCCCC/C=C\C/C=C\CCCCCCC(=O)SCCNC(=O)CCNC(=O)[C@H](O)C(C)(C)COP(=O)([O-])OP(=O)([O-])OC[C@H]1O[C@@H](N2C=NC3=C2N=CN=C3N)[C@H](O)[C@@H]1OP(=O)([O-])[O-]
- NADP(+) (MNXM5; chebi:58349), C21H25N7O17P3, charge -3, SMILES NC(=O)C1=CC=C[N+]([C@@H]2O[C@H](COP(=O)([O-])OP(=O)([O-])OC[C@H]3O[C@@H](N4C=NC5=C4N=CN=C5N)[C@H](OP(=O)([O-])[O-])[C@@H]3O)[C@@H](O)[C@H]2O)=C1

The same reaction in each source database:
- BiGG: Nicotinamide adenine dinucleotide phosphate + 8Z,11Z-Eicosadienoyl Coenzyme A = H+ + Nicotinamide adenine dinucleotide phosphate - reduced + Trans,Cis-2,8,11-Eicosatrienoyl Coenzyme A

Names: Very-Long-Chain Enoyl Coenzyme A Reductase

Source identifiers: BiGG HMR_2364
MetaNetX MNXR158516
